Ortholog: acetoin utilization transport system ATP-binding protein
KEGG ortholog K16921
Symbol: ytrB

[Pathways]
ABC transporters (map02010)

[Functional classification]
KEGG Orthology (KO) > Brite Hierarchies > Protein families: signaling and cellular processes > Transporters
Transporters > ABC transporters, prokaryotic type > ABC-2 type and other transporters > Acetoin utilization transporter

[Genes in model organisms]
Bacillus subtilis subsp. subtilis 168: ytrB

[Cross-references]
COG: COG1131
TC: 3.A.1.153

[References]
Yoshida KI et al. An operon for a putative ATP-binding cassette transport system involved in acetoin utilization of Bacillus subtilis. J Bacteriol 182:5454-61 (2000) doi:10.1128/JB.182.19.5454-5461.2000
